MNXR117598: reaction in the MetaNetX namespace

Reaction: diphosphate (MNXM11) + a 5'-(5'-diphosphoadenosine)-(ribonucleoside)-[RNA] (MNXM726500) = H(+) (MNXM1) + ATP (MNXM3) + 5'-phospho-ribonucleotide-[tRNAHis] (MNXM727580)
Mass and charge balanced.
Compounds:
- diphosphate (MNXM11; chebi:33019), HO7P2, charge -3, SMILES [H]OP(=O)([O-])OP(=O)([O-])[O-]
- a 5'-(5'-diphosphoadenosine)-(ribonucleoside)-[RNA] (MNXM726500; metacycM:A-5-prime-PP-5-prime-RNA), C15H19N5O16P3*2, charge -3, SMILES [*]OP(=O)([O-])O[C@H]1[C@@H](O)[C@H]([*])O[C@@H]1COP(=O)([O-])OP(=O)([O-])OC[C@H]1O[C@@H](N2C=NC3=C(N)N=CN=C32)[C@H](O)[C@@H]1O
- H(+) (MNXM1; mnx:PROTON), H, charge 1, SMILES [H+]
- ATP (MNXM3; chebi:30616), C10H12N5O13P3, charge -4, SMILES NC1=NC=NC2=C1N=CN2[C@@H]1O[C@H](COP(=O)([O-])OP(=O)([O-])OP(=O)([O-])[O-])[C@@H](O)[C@H]1O
- 5'-phospho-ribonucleotide-[tRNAHis] (MNXM727580; metacycM:p-his-tRNAS), C5H7O10P2*2, charge -3, SMILES [*]OP(=O)([O-])O[C@H]1[C@@H](O)[C@H]([*])O[C@@H]1COP(=O)([O-])[O-]
EC numbers: 2.7.7

The same reaction in each source database:
- MetaCyc RXN-12503: 5'-phospho-ribonucleotide-[tRNAHis] + ATP + H+ => 5'-(5'-diphosphoadenosine)-ribonucleotide-[tRNAHis] + diphosphate
- MetaCyc RXN-17916: ATP + a 5'-phospho-ribonucleoside-[RNA] + H+ => a 5'-(5'-diphosphoadenosine)-(ribonucleoside)-[RNA] + diphosphate
